A lipid-related gene of Caenorhabditis elegans (LIPID MAPS Proteome Database).

EC Number: 1.3.1.21
Catalytic Activity: Cholesterol + NADP(+) = cholesta-5,7-dien-3- beta-ol + NADPH. {ECO:0000269 PubMed:21632547, ECO:0000269 PubMed:21749634}.
Cofactor: Name=[2Fe-2S] cluster; Xref=ChEBI:CHEBI:49601; Evidence={ECO:0000255 PROSITE-ProRule:PRU00628}; Note=Binds 1 [2Fe-2S] cluster per subunit. {ECO:0000255 PROSITE- ProRule:PRU00628};
Function: Catalyzes the production of 7-dehydrocholesterol (7-DHC) by the desaturation of the C7-C8 single bond of cholesterol. This reaction is the first step in the synthesis of the steroid hormone delta(7)-dafachronic acid. Dafachronic acids bind directly to the nuclear hormone receptor (NHR) daf-12, suppressing dauer formation and inducing reproductive growth. {ECO:0000269 PubMed:16563875, ECO:0000269 PubMed:21632547, ECO:0000269 PubMed:21749634}.
Pathway: Steroid hormone biosynthesis; dafachronic acid biosynthesis. {ECO:0000269 PubMed:21632547, ECO:0000269 PubMed:21749634}.
Similarity: Contains 1 Rieske domain. {ECO:0000255 PROSITE- ProRule:PRU00628}.
Subcellular Location: Membrane {ECO:0000305}; Single-pass membrane protein {ECO:0000305}.
Tissue Specificity: Expressed in intestine at all postembryonic stages, including dauer. Expression is reduced in daf-2 mutants. {ECO:0000269 PubMed:16563875}.
GO function: 2 iron, 2 sulfur cluster binding (IEA); 7-dehydrocholesterol reductase activity (IEA); metal ion binding (IEA)
GO process: cholesterol metabolic process (IEA)
GO component: cytoplasm (IDA); integral component of membrane (IEA)
Domains: Rieske [2Fe-2S] iron-sulphur domain

Together, these records describe daf-36, Protein DAF-36 (Caenorhabditis elegans).